fbln8 (ZFIN:ZDB-GENE-180109-1)
GO-CAM causal activity model. Organism: Danio rerio.

Annotated activities:
- ZDB-GENE-180109-1 acts causally upstream of or within cardiac ventricle development [mutant phenotype: PMID 24694933]